Curated chemical-gene interactions, Comparative Toxicogenomics Database
Organism: Mus musculus

The compound results in increased expression of protein:
- Lrp2 (PMID 15375181)

The compound results in increased activity of protein:
- Nr1i2 (PMID 15075359)

Interactions in context:
- NR1H4 protein promotes the reaction [the compound results in increased expression of LRP2 protein] (PMID 15375181)
- the compound binds to and results in decreased activity of NR1H4 protein (PMID 15375181)

Compound: guggulu extract (MeSH C018562)
